Pathway figure: Connecting Mitochondria, Metabolism, and Stem Cell Fate
Paper: Connecting Mitochondria, Metabolism, and Stem Cell Fate. Anaïs Wanet, et al. Stem Cells Dev. 2015 Sep 1;24(17):1957-1971. PMC4543487, F1

Caption: Mitochondria and metabolism remodeling upon pluripotent stem cell differentiation and reprogramming. Pluripotent stem cells display globular immature mitochondria, localized perinuclearly, characterized by an electron-lucid matrix and poorly developed cristae. Energy production in pluripotent stem cells is mainly generated by a high glycolysis rate, leading to increased lactate production, whereas oxidative phosphorylation (OXPHOS) activity is limited, leading to reduced oxygen consumption and reactive oxygen species (ROS) production. Although substrate entry into the tricarboxylic acid (TCA) cycle is limited, intermediates of glycolysis enter the pentose phosphate pathway (PPP) and serve as substrates for the nucleotide synthesis required to sustain self-renewal. In differentiated cells, a more developed mitochondrial network, characterized by a more electron-dense matrix and developed cristae, ensures ATP production through increased OXPHOS activity. This results in elevated oxygen consumption and ROS production and reduced production of lactate through glycolysis. Interestingly, inhibiting OXPHOS or stimulating glycolysis impedes stem cell differentiation while favoring reprogramming into induced pluripotent stem cells (iPSCs). In contrast, stimulating mitochondrial biogenesis favors cell differentiation, whereas inhibiting glycolysis impairs reprogramming. Color images available online at www.liebertpub.com/scd
